A compound

[Properties]
- Formula: C12H23O14P
- Exact mass: 422.0825
- Mol weight: 422.28

[Reactions]
- ATP + Maltose <=> ADP + this compound (R09945, EC 2.7.1.175)
- this compound + Amylose(n) <=> Orthophosphate + Amylose(n+2) (R09994, EC 2.4.99.16)
- ADP-glucose + D-Glucose 1-phosphate <=> ADP + this compound (R11530, EC 2.4.1.342)

[Pathways]
- Starch and sucrose metabolism (map00500)
- Metabolic pathways (map01100)

Name of this compound: alpha-Maltose 1-phosphate
KEGG compound C20237

[Cross-references]
- PubChem: 163311980
- PDB-CCD: M1F[PDBj]
